DZIP3
Organism: Homo sapiens
Modification: monoubiquitination
Protein name: E3 ubiquitin-protein ligase DZIP3

Substrates and sites (the sources may list a subunit or partner of the modifying enzyme):
- H2AC1: Lys119 [SIGNOR; PMID 18206970]
- H2AC12: Lys119 [SIGNOR; PMID 18206970]
- H2AC14: Lys119 [SIGNOR; PMID 18206970]
- H2AC17: Lys119 [SIGNOR; PMID 18206970]
- H2AC18: Lys119 [SIGNOR; PMID 18206970]
- H2AC20: Lys119 [SIGNOR; PMID 18206970]
- H2AC21: Lys119 [SIGNOR; PMID 18206970]
- H2AC25: Lys119 [SIGNOR; PMID 18206970]
- H2AC4: Lys119 [SIGNOR; PMID 18206970]
- H2AC6: Lys119 [SIGNOR; PMID 18206970]
- H2AC7: Lys119 [SIGNOR; PMID 18206970]
- H2AJ: Lys119 [SIGNOR; PMID 18206970]
- H2AX: Lys119 [SIGNOR; PMID 18206970]
- H2AZ1: Lys121 [SIGNOR; PMID 18206970]
- H2AZ2: Lys121 [SIGNOR; PMID 18206970]